Iron, Dietary
Rattus norvegicus, Comparative Toxicogenomics Database, MeSH D019266

Iron, Dietary affects the expression of mRNA:
- Abcg2, Ankh, Aqp4, Atp7a, Cnn3, Cybrd1, Dapl1, Egln3, Enpep, Entpd7, Gjb2, Gpam, Gpx2, Heph, Hmox1, Itga6, Lmbr1l, Maoa, Mt1a, Mt2, Pc, Pgm5, Rbbp7, Slc11a2, Slc23a1, Slc40a1, Tfrc, Trim27 (PMID 15637178)
- Ccl2, Il1b (PMID 18032466)

Interactions in context:
- Iron, Dietary affects the reaction [Thioacetamide affects the expression of ACTA2 mRNA] (PMID 18032466)
- Iron, Dietary affects the reaction [Thioacetamide affects the expression of CCL2 mRNA] (PMID 18032466)
- Iron, Dietary affects the reaction [Thioacetamide affects the expression of COL1A2 mRNA] (PMID 18032466)
- Iron, Dietary affects the reaction [Thioacetamide affects the expression of IL1B mRNA] (PMID 18032466)
- Iron, Dietary affects the reaction [Thioacetamide affects the expression of IL6 mRNA] (PMID 18032466)
- Iron, Dietary affects the reaction [Thioacetamide affects the expression of MMP2 mRNA] (PMID 18032466)
- Iron, Dietary affects the reaction [Thioacetamide affects the expression of PDGFRB mRNA] (PMID 18032466)
- Iron, Dietary affects the reaction [Thioacetamide affects the expression of TGFB1 mRNA] (PMID 18032466)
- Iron, Dietary affects the reaction [Thioacetamide affects the expression of TIMP2 mRNA] (PMID 18032466)
- Iron, Dietary affects the reaction [Thioacetamide affects the expression of TNF mRNA] (PMID 18032466)

Effects on cell and tissue processes:
- Iron, Dietary deficiency inhibits the reaction [Tetrachlorodibenzodioxin results in increased membrane lipid catabolic process], in Liver (PMID 3378510)
- Iron, Dietary promotes the reaction [Tetrachlorodibenzodioxin results in increased membrane lipid catabolic process], in Liver (PMID 3378510)
